Organism: Beijerinckia indica subsp. indica (strain ATCC 9039 / DSM 1715 / NCIMB 8712)

Sub-pathway: pyridoxine 5'-phosphate from D-erythrose 4-phosphate
Step 4 of 5: 4-hydroxythreonine-4-phosphate dehydrogenase, gene pdxA (Bind_3318), UniProt B2IDU5, EC 1.1.1.262
  4-(phosphooxy)-L-threonine + NAD(+) = 3-amino-2-oxopropyl phosphate + CO2 + NADH [RHEA:32275]
  Cofactors: Zn(2+), Mg(2+), Co(2+)
  Location: Cytoplasm
  Evidence for the pathway: by similarity

Pathway: pyridoxine 5'-phosphate biosynthesis (cofactor biosynthesis) in Beijerinckia indica subsp. indica (strain ATCC 9039 / DSM 1715 / NCIMB 8712).
